CCAR2
Type: protein
Organism: Homo sapiens
Identifier: Q8N163
Protein name: Cell cycle and apoptosis regulator protein 2

Curated causal relations that act on it:
- ATM (Serine-protein kinase ATM) up-regulates the activity of CCAR2 by phosphorylation at Thr454 (AAEAAPPtQEAQGET).
  Evidence (PMID 22735644; Homo sapiens): Here, we report that, in human cell lines, DNA damage triggered the phosphorylation of DBC1 on Thr454 by ATM (ataxia telangiectasia-mutated) and ATR (ataxia telangiectasia and Rad3-related) kinases. Phosphorylated DBC1 bound to and inhibited SIRT1, resulting in the dissociation of the SIRT1-p53 complex and stimulating p53 acetylation and p53-dependent cell death.
- ATR (Serine/threonine-protein kinase ATR) up-regulates the activity of CCAR2 by phosphorylation at Thr454 (AAEAAPPtQEAQGET).
  Evidence (PMID 22735644; Homo sapiens): Here, we report that, in human cell lines, DNA damage triggered the phosphorylation of DBC1 on Thr454 by ATM (ataxia telangiectasia-mutated) and ATR (ataxia telangiectasia and Rad3-related) kinases. Phosphorylated DBC1 bound to and inhibited SIRT1, resulting in the dissociation of the SIRT1-p53 complex and stimulating p53 acetylation and p53-dependent cell death.
- CSNK2A1 (Casein kinase II subunit alpha) up-regulates the activity of CCAR2 by phosphorylation at Thr454 (AAEAAPPtQEAQGET).
  Evidence (PMID 24962073; Homo sapiens): CK2alphawas bound to DBC1 and phosphorylated DBC1. The phosphorylation of DBC1 by CK2alphawas evidenced by co-immunoprecipitation of CK2alphaand DBC1 in a GST pull-down assay, an in vitro kinase assay, and immunofluorescence staining.  In our results, CK2alpha affected the These results suggest that DBC1 may be involved in the progression of gastric carcinoma by inducing the EMT and that it is closely associated with CK2alpha-mediated phosphorylation of DBC1. phosphorylation of Thr454 on DBC1
- CSNK2A2 (Casein kinase II subunit alpha') up-regulates the activity of CCAR2 by phosphorylation at Thr454 (AAEAAPPtQEAQGET).
  Evidence (PMID 24962073; Homo sapiens): CK2alphawas bound to DBC1 and phosphorylated DBC1. The phosphorylation of DBC1 by CK2alphawas evidenced by co-immunoprecipitation of CK2alphaand DBC1 in a GST pull-down assay, an in vitro kinase assay, and immunofluorescence staining.  In our results, CK2alpha affected the These results suggest that DBC1 may be involved in the progression of gastric carcinoma by inducing the EMT and that it is closely associated with CK2alpha-mediated phosphorylation of DBC1. phosphorylation of Thr454 on DBC1